Regulon: NsrR regulon
Organism: Geobacillus kaustophilus HTA426
Source: RegPrecise 3
Regulator type: Transcription factor
Regulation mode: repressor
Size: 2 genes in 2 operons
Method: comparative genomics reconstruction; positions are relative to the first gene's start codon
Biological process: Nitrosative stress response
Effector: Nitric oxide
Regulator family: Rrf2
Regulator locus tag: GK1738
Regulog: NsrR - Bacillales

Regulated operons:
Operon nsrR
  Sites: AAAACATGTATTTTTAATACATCTTTT at -155 (score 7.3); AAAAACAATATTTCAAATACATCTTTA at -107 (score 6)
  nsrR (GK1738): Transcription regulator of nitrosative stress response, Rrf2 family
Operon hmp
  Sites: TAAAGATGTATTTGAAATATTGTTTTT at -91 (score 6); AAAAGATGTATTAAAAATACATGTTTT at -43 (score 7.3)
  hmp (GK1737): Flavohemoprotein
